A KEGG ortholog group

## Functional classification
- KEGG Orthology (KO) > Not Included in Pathway or Brite > Unclassified: signaling and cellular processes > Cell growth

The ortholog described above: inhibitor of the pro-sigma K processing machinery
KEGG ortholog K06317
Symbol: bofA

## Genes in model organisms
- Bacillus subtilis subsp. subtilis 168: bofA

## References
- Zhou R and Kroos L. BofA protein inhibits intramembrane proteolysis of pro-sigmaK in an intercompartmental signaling pathway during Bacillus subtilis sporulation. Proc Natl Acad Sci U S A 101:6385-90 (2004) PMID:15087499
